A drug

## Properties
Formula: C20H19N4O3. Br
Exact mass: 442.0641
Mol weight: 443.29

## Efficacy
Antineoplastic, Survivin inhibitor

## Targets
BIRC5

## Pathways of the targets
Pathways in cancer (hsa05200)

The drug described above: Sepantronium bromide (JAN/USAN)
KEGG drug D10164

## Classification
Target-based classification of drugs > Peptidases and inhibitors > Peptidase inhibitors > IAP family > BIRC5

## Cross-references
CAS: 781661-94-7
PubChem: 135626882
LigandBox: D10164
